# (+)-Demethylpiperitol
KEGG compound C21801
Also called: Sesamin monocatechol

Properties:
  Formula: C19H18O6
  Exact mass: 342.1103
  Mol weight: 342.34

Reactions:
  Sesamin + Tetrahydrofolate <=> (+)-Demethylpiperitol + 5,10-Methylenetetrahydrofolate (R11955, EC 2.1.5.1)
  (+)-Demethylpiperitol + Tetrahydrofolate <=> (+)-Didemethylpinoresinol + 5,10-Methylenetetrahydrofolate (R11956, EC 2.1.5.1)
